Pathway figure: Strategies and Mechanism in Reversing Intestinal Drug Efflux in Oral Drug Delivery
Paper: Strategies and Mechanism in Reversing Intestinal Drug Efflux in Oral Drug Delivery. Rong Lu, et al. Pharmaceutics. 2022 Jun;14(6):1131. PMC9228857, F5

Caption: Schematic illustrating the effect of DOX: NGs/Qu-M-ALG-Beads on improving the oral absorption of DOX: A: transcellular pathway by pinocytosis, B: transcytosis by M cell, C: paracellular pathway by CS/CMCS-NGs induced tight junction opening and D: inhibition of P-gp in enterocyte by Qu. Reprinted with permission from []. Copyright© 2016 Elsevier B.V.
